Kinetic measurements of one enzymatic reaction
Also curated for: Escherichia coli EC 2.7.7.76 molybdenum cofactor cytidylyltransferase (PMID 19542235).

Reaction: CTP + MocA <-> Enzyme-ligand complex (SABIO-RK)